Reaction: Juvenile hormone III acid + H2O <=> (10S)-Juvenile hormone III acid diol
KEGG reaction R08152

Equation:
Juvenile hormone III acid + H2O <=> (10S)-Juvenile hormone III acid diol

Compounds:
  H2O (C00001, H2O)
  Juvenile hormone III acid (C16504, C15H24O3)
  (10S)-Juvenile hormone III acid diol (C16506, C15H26O4)

Substrate-product pairs:
  Juvenile hormone III acid / (10S)-Juvenile hormone III acid diol (RC02031)

Pathways:
  Insect hormone biosynthesis (map00981)

Orthologs:
  juvenile hormone epoxide hydrolase (JHEH, K10719)

Comment:
  juvenile hormone epoxide hydrolase
